Curated chemical-gene interactions, Comparative Toxicogenomics Database
Organism: Rattus norvegicus

Effects on cell and tissue processes:
- Erythrosine inhibits the reaction [[the compound affects serotonin metabolic process] which results in increased abundance of Serotonin], in Pons, Hippocampus, Hypothalamus (PMID 19264092)

Compound: Pargyline (MeSH D010293)
